Organism: Synechococcus sp. (strain RCC307)

Sub-pathway: AMP from IMP
Step 1 of 2: Adenylosuccinate synthetase, gene purA (SynRCC307_0879), UniProt A5GSC3, EC 6.3.4.4
  IMP + L-aspartate + GTP = N(6)-(1,2-dicarboxyethyl)-AMP + GDP + phosphate + 2 H(+) [RHEA:15753]
  Cofactors: Mg(2+)
  Location: Cytoplasm
  Function: Plays an important role in the de novo pathway of purine nucleotide biosynthesis. Catalyzes the first committed step in the biosynthesis of AMP from IMP.
  Evidence for the pathway: by sequence model

Pathway: AMP biosynthesis via de novo pathway (purine metabolism) in Synechococcus sp. (strain RCC307).
